Pathway: pentose phosphate pathway
Organism: Pseudomonas aeruginosa (strain UCBPP-PA14)

Class: Carbohydrate degradation

Sub-pathway: D-ribose 5-phosphate from D-ribulose 5-phosphate (non-oxidative stage)
Step 1 of 1: Ribose-5-phosphate isomerase A, gene rpiA (PA14_04310), UniProt Q02U86, EC 5.3.1.6
  aldehydo-D-ribose 5-phosphate = D-ribulose 5-phosphate [RHEA:14657]
  Evidence for the pathway: by sequence model

Sub-pathway: D-glyceraldehyde 3-phosphate and beta-D-fructose 6-phosphate from D-ribose 5-phosphate and D-xylulose 5-phosphate (non-oxidative stage)
Step 2 of 3: Transaldolase, gene tal (PA14_27960), UniProt Q02NV3, EC 2.2.1.2
  D-sedoheptulose 7-phosphate + D-glyceraldehyde 3-phosphate = D-erythrose 4-phosphate + beta-D-fructose 6-phosphate [RHEA:17053]
  Location: Cytoplasm
  Evidence for the pathway: by sequence model
